Relations of Homo sapiens beta-D-glucosiduronic acid in HumanCyc, through Pathway Commons
Pathway Commons derived these pairs by rule from the database's reactions. Any PMIDs belong to those reactions, and may not test the pair.

beta-D-glucosiduronic acid is used to produce D-glucopyranuronic acid; alcohol.